A mathematical model

Compartments: default (size 1); cytosol (size 1)

Species
- GLU [cytosol]: symbol s1; simple molecule; initial 0.1
- GLU6P [cytosol]: symbol s2; simple molecule; initial 0
- ATP [cytosol]: symbol s3; simple molecule; initial 0
- ADP [cytosol]: symbol s4; simple molecule; initial 1.4
- 2.7.1.1 [cytosol]: symbol s5; protein; initial 0.25
- FRU6P [cytosol]: symbol s6; simple molecule; initial 0
- 2DOGLP [cytosol]: symbol s7; simple molecule; initial 0
- 5.3.1.9 [cytosol]: symbol s8; protein; initial 0
- FRU16DP [cytosol]: symbol s9; simple molecule; initial 0
- CITRATE [cytosol]: symbol s10; simple molecule; initial 0
- cAMP [cytosol]: symbol s11; simple molecule; initial 0
- AMP [cytosol]: symbol s12; simple molecule; initial 0
- FRU26DP [cytosol]: symbol s13; simple molecule; initial 0
- 2.7.1.11 [cytosol]: symbol s14; protein; initial 0.39
- DHAP [cytosol]: symbol s15; simple molecule; initial 0.61
- G3P [cytosol]: symbol s16; simple molecule; initial 0
- 4.1.2.7 [cytosol]: symbol s17; protein; initial 1.23
- 5.3.1.1 [cytosol]: symbol s18; protein; initial 0
- 13DPG [cytosol]: symbol s19; simple molecule; initial 0
- 1.2.1.12 [cytosol]: symbol s20; protein; initial 0.5
- IODACTE [cytosol]: symbol s21; simple molecule; initial 0
- NAD [cytosol]: symbol s22; protein; initial 0
- NAD (protonated) [cytosol]: symbol s23; protein; initial 0
- 3PG [cytosol]: symbol s24; simple molecule; initial 0.46
- 2.7.2.3 [cytosol]: symbol s25; protein; initial 0.16
- 2PG [cytosol]: symbol s26; simple molecule; initial 0.085
- 5.4.2.1 [cytosol]: symbol s27; protein; initial 0
- PEP [cytosol]: symbol s28; simple molecule; initial 0.57
- 4.2.1.11 [cytosol]: symbol s29; protein; initial 0
- H_sub_2_endsub_O [cytosol]: symbol s30; simple molecule; initial 0
- FLURIDE [cytosol]: symbol s31; simple molecule; initial 0
- PHOSPHATE [cytosol]: symbol s32; simple molecule; initial 0
- PYRUVATE [cytosol]: symbol s33; simple molecule; initial 0
- s38 [cytosol]: symbol s39; protein; initial 0
- ALANIN [cytosol]: symbol s44; protein; initial 0
- ACETYLCOA [cytosol]: symbol s45; simple molecule; initial 0
- Ca_super_2+_endsuper_ [cytosol]: symbol s46; ion; initial 0
- 2.7.1.40 [cytosol]: symbol s47; protein; initial 0.16

Reactions
1. re1: GLU [cytosol] + ATP [cytosol] => GLU6P [cytosol] + ADP [cytosol]
   inhibitor: GLU6P [cytosol]
   catalyst: 2.7.1.1 [cytosol]
   rate = kic_re1_s2 / (kic_re1_s2 + s2 * c1) * kcat_re1_s5 * s5 * c1 * s1 * c1 * s3 * c1 / (kic_re1_s1_s5 * kmc_re1_s3_s5 + s1 * c1 * s3 * c1 + kmc_re1_s3_s5 * s1 * c1 + kmc_re1_s1_s5 * s3 * c1)
2. re2: GLU6P [cytosol] => FRU6P [cytosol]
   inhibitor: 2DOGLP [cytosol]
   rate = kic_re2_s7 / (kic_re2_s7 + s7 * c1) * kass_re2 * s2 * c1
3. re3: FRU6P [cytosol] => GLU6P [cytosol]
   catalyst: 5.3.1.9 [cytosol]
   rate = kcat_re3_s8 * s8 * c1 * (s6 * c1)^hic_re3_s8 / (ksp_re3_s8^hic_re3_s8 + (s6 * c1)^hic_re3_s8)
4. re4: FRU6P [cytosol] => FRU16DP [cytosol]
   inhibitor: CITRATE [cytosol]
   trigger (required activator)s: cAMP [cytosol], AMP [cytosol], FRU26DP [cytosol]
   catalyst: 2.7.1.11 [cytosol]
   rate = kcat_re4_s14 * s14 * c1 * (s6 * c1)^hic_re4_s14 / (ksp_re4_s14^hic_re4_s14 + (s6 * c1)^hic_re4_s14)
5. re5: FRU16DP [cytosol] => DHAP [cytosol]
   catalyst: 4.1.2.7 [cytosol]
   rate = kcat_re5_s17 * s17 * c1 * (s9 * c1)^hic_re5_s17 / (ksp_re5_s17^hic_re5_s17 + (s9 * c1)^hic_re5_s17)
6. re6: FRU16DP [cytosol] => G3P [cytosol]
   catalyst: 4.1.2.7 [cytosol]
   rate = kcat_re6_s17 * s17 * c1 * (s9 * c1)^hic_re6_s17 / (ksp_re6_s17^hic_re6_s17 + (s9 * c1)^hic_re6_s17)
7. re7: G3P [cytosol] => DHAP [cytosol]
   catalyst: 5.3.1.1 [cytosol]
   rate = kcat_re7_s18 * s18 * c1 * (s16 * c1)^hic_re7_s18 / (ksp_re7_s18^hic_re7_s18 + (s16 * c1)^hic_re7_s18)
8. re8: DHAP [cytosol] => G3P [cytosol]
   catalyst: 5.3.1.1 [cytosol]
   rate = kcat_re8_s18 * s18 * c1 * (s15 * c1)^hic_re8_s18 / (ksp_re8_s18^hic_re8_s18 + (s15 * c1)^hic_re8_s18)
9. re9: G3P [cytosol] + NAD [cytosol] => 13DPG [cytosol] + NAD (protonated) [cytosol]
   catalyst: 1.2.1.12 [cytosol]
   inhibitor: IODACTE [cytosol]
   rate = kic_re9_s21 / (kic_re9_s21 + s21 * c1) * kcat_re9_s20 * s20 * c1 * s16 * c1 * s22 * c1 / (kic_re9_s16_s20 * kmc_re9_s22_s20 + s16 * c1 * s22 * c1 + kmc_re9_s22_s20 * s16 * c1 + kmc_re9_s16_s20 * s22 * c1)
10. re10: 13DPG [cytosol] => G3P [cytosol]
   rate = kass_re10 * s19 * c1
11. re11: 13DPG [cytosol] + ADP [cytosol] => 3PG [cytosol] + ATP [cytosol]
   catalyst: 2.7.2.3 [cytosol]
   rate = kcat_re11_s25 * s25 * c1 * s19 * c1 * s4 * c1 / (kic_re11_s19_s25 * kmc_re11_s4_s25 + s19 * c1 * s4 * c1 + kmc_re11_s4_s25 * s19 * c1 + kmc_re11_s19_s25 * s4 * c1)
12. re12: 3PG [cytosol] => 2PG [cytosol]
   catalyst: 5.4.2.1 [cytosol]
   rate = kcat_re12_s27 * s27 * c1 * (s24 * c1)^hic_re12_s27 / (ksp_re12_s27^hic_re12_s27 + (s24 * c1)^hic_re12_s27)
13. re13: 2PG [cytosol] => 3PG [cytosol]
   rate = kass_re13 * s26 * c1
14. re14: 2PG [cytosol] => PEP [cytosol] + H_sub_2_endsub_O [cytosol]
   catalyst: 4.2.1.11 [cytosol]
   inhibitors: PHOSPHATE [cytosol], FLURIDE [cytosol]
   rate = kcat_re14_s29 * s29 * c1 * (s26 * c1)^hic_re14_s29 / (ksp_re14_s29^hic_re14_s29 + (s26 * c1)^hic_re14_s29)
15. re15: PEP [cytosol] + ADP [cytosol] => PYRUVATE [cytosol] + ATP [cytosol]
   inhibitors: ALANIN [cytosol], ACETYLCOA [cytosol], Ca_super_2+_endsuper_ [cytosol]
   catalyst: 2.7.1.40 [cytosol]
   rate = kic_re15_s44 / (kic_re15_s44 + s44 * c1) * kic_re15_s46 / (kic_re15_s46 + s46 * c1) * kic_re15_s45 / (kic_re15_s45 + s45 * c1) * kcat_re15_s47 * s47 * c1 * s28 * c1 * s4 * c1 / (kic_re15_s28_s47 * kmc_re15_s4_s47 + s28 * c1 * s4 * c1 + kmc_re15_s4_s47 * s28 * c1 + kmc_re15_s28_s47 * s4 * c1)
16. re21: PYRUVATE [cytosol] => PEP [cytosol]
   rate = kass_re21 * s33 * c1

Parameters
kic_re1_s2 = 1 substance; kic_re1_s1_s5 = 1 substance; kmc_re1_s3_s5 = 1 substance; kmc_re1_s1_s5 (kmc_re1_s3_s5) = 1 substance; kcat_re1_s5 = 1 per time; kic_re2_s7 = 1 substance; kass_re2 = 1 per time; kcat_re3_s8 = 1 per time; hic_re3_s8 = 1 DIMENSIONLESS; ksp_re3_s8 = 1 substance; kcat_re4_s14 = 1 per time; hic_re4_s14 (hic_re3_s14) = 1 DIMENSIONLESS
ksp_re4_s14 = 1 substance; kcat_re5_s17 = 1 per time; hic_re5_s17 = 1 DIMENSIONLESS; ksp_re5_s17 = 1 substance; kcat_re6_s17 = 1 per time; hic_re6_s17 = 1 DIMENSIONLESS; ksp_re6_s17 = 1 substance; kcat_re7_s18 = 1 per time; hic_re7_s18 = 1 DIMENSIONLESS; ksp_re7_s18 = 1 substance; kcat_re8_s18 = 1 per time; hic_re8_s18 = 1 DIMENSIONLESS
ksp_re8_s18 = 1 substance; kic_re9_s21 = 1 substance; kic_re9_s16_s20 = 1 substance; kmc_re9_s22_s20 = 1 substance; kmc_re9_s16_s20 = 1 substance; kcat_re9_s20 = 1 per time; kass_re10 = 1 per time; kic_re11_s19_s25 = 1 substance; kmc_re11_s4_s25 = 1 substance; kmc_re11_s19_s25 = 1 substance; kcat_re11_s25 = 1 per time; kcat_re12_s27 = 1 per time
hic_re12_s27 = 1 DIMENSIONLESS; ksp_re12_s27 = 1 substance; kass_re13 = 1 per time; kcat_re14_s29 = 1 per time; hic_re14_s29 = 1 DIMENSIONLESS; ksp_re14_s29 = 1 substance; kic_re15_s46 = 1 substance; kic_re15_s45 = 1 substance; kic_re15_s44 = 1 substance; kic_re15_s28_s47 = 1 substance; kmc_re15_s4_s47 = 1 substance; kmc_re15_s28_s47 = 1 substance
kcat_re15_s47 = 1 per time; kass_re21 = 1 per time

This is Bakker1997_Glycolysis (BioModels MODEL1101100000).

Publication: PMID 9013556